MOGAT2 (Homo sapiens): relations recorded in HumanCyc
The pairs below are inferred automatically from reactions and complexes. Any citations are for those, not for the pair itself.

MOGAT2 catalyses a step that follows the step catalysed by DAGLA [PMID 14610053]; DAGLB [PMID 14610053]; LIPE [PMID 8812477].
MOGAT2 catalyses a step that precedes the step catalysed by AACS [PMID 7061490, 10843999, 12618427, 12623130, 12824082, 14970677 and 3 more]; ABHD14B [PMID 31478652]; ACAA1 [PMID 6766863, 11330072]; ACAA2 [PMID 18371312]; ACAT1 [PMID 5725512, 17371050]; ACAT2 [PMID 15733928]; ACLY [PMID 1371749, 2295639, 12618427, 12824082, 14970677, 22102020 and 7 more]; ACSBG1 [PMID 10954726, 12618427, 12824082, 12975357, 14970677, 16371355 and 1 more]; ACSBG2 [PMID 10954726, 12618427, 12824082, 12975357, 14970677, 16371355 and 3 more]; ACSF3 [PMID 21846720]; ACSL1 [PMID 1531127, 10548543, 12618427, 12824082, 14970677, 15292367 and 3 more]; ACSL3 [PMID 1531127, 10548543, 11889465, 12525535, 12618427, 12824082 and 7 more]; ACSL6 [PMID 10548543, 12618427, 12824082, 14970677, 15655248, 17379924 and 2 more]; ACSM1 [PMID 10434065, 11470804]; ACSM3; ACSM4; ACSM5; ACSM6; ACSS1; ACSS2 [PMID 10843999, 12618427, 12623130, 12824082, 14970677, 25838202]; ACSS3; ALDH1B1; ALDH3A1 [PMID 6884990, 12810727]; ALDH3B1 [PMID 6884990, 12810727]; ALDH3B2 [PMID 6884990, 12810727].
MOGAT2 catalyses a step that precedes the step catalysed by ALDH6A1 [PMID 1527093, 10947204]; BCKDHA [PMID 2365818, 3718468, 9621512]; BCKDHB [PMID 2365818, 3718468, 9621512]; CPT1A [PMID 44, 3955080, 7551818, 7977144, 8214594, 8491807 and 29 more]; CPT1B [PMID 44, 3955080, 7551818, 7977144, 8214594, 8491807 and 29 more]; CPT1C [PMID 44, 3955080, 7551818, 7977144, 8214594, 8491807 and 28 more]; CPT2 [PMID 44, 1528846, 3955080, 7551818, 7977144, 8214594 and 29 more]; DBT [PMID 2365818, 3718468, 9621512]; DHTKD1 [PMID 23141293]; DLD [PMID 2365818, 3718468, 9621512]; HADHB [PMID 7639525]; SCP2 [PMID 10706581]; SLC27A2 [PMID 10198260, 10479480, 10749848, 11591435, 11980911, 12618427 and 9 more]; SLC27A4 [PMID 9, 2009, 10518211, 12856180, 15653672, 16357361 and 4 more]; SLC27A5 [PMID 10479480, 10749848, 11980911, 12618427, 12824082, 14970677 and 5 more].
MOGAT2 controls consumption of 2-monoglyceride [PMID 12618427, 12824082, 14970677, 25838202]; acyl-CoA [PMID 12618427, 12824082, 14970677, 25838202].
MOGAT2 controls production of 1,2-diglyceride; coenzyme A(4-) [PMID 12618427, 12824082, 14970677, 25838202].